# Gabra5+Gabrb3+Gabrg2
Organism: Mus musculus

Ligands in cell-cell communication lists:
Slc32a1+Gad1: listed by CellChatDB v2; GABA-A signalling; non-protein signaling; PMID 34417930, 23038269
Slc32a1+Gad2: listed by CellChatDB v2; GABA-A signalling; non-protein signaling; PMID 34417930, 23038269
Slc6a1+Gad1: listed by CellChatDB v2; GABA-A signalling; non-protein signaling; PMID 34417930, 23038269
Slc6a1+Gad2: listed by CellChatDB v2; GABA-A signalling; non-protein signaling; PMID 34417930, 23038269
Slc6a11+Gad1: listed by CellChatDB v2; GABA-A signalling; non-protein signaling; PMID 34417930, 23038269
Slc6a11+Gad2: listed by CellChatDB v2; GABA-A signalling; non-protein signaling; PMID 34417930, 23038269
Slc6a12+Gad1: listed by CellChatDB v2; GABA-A signalling; non-protein signaling; PMID 34417930, 23038269
Slc6a12+Gad2: listed by CellChatDB v2; GABA-A signalling; non-protein signaling; PMID 34417930, 23038269
Slc6a13+Gad1: listed by CellChatDB v2; GABA-A signalling; non-protein signaling; PMID 34417930, 23038269
Slc6a13+Gad2: listed by CellChatDB v2; GABA-A signalling; non-protein signaling; PMID 34417930, 23038269
Slc6a6+Gad1: listed by CellChatDB v2; GABA-A signalling; non-protein signaling; PMID 34417930, 23038269
Slc6a6+Gad2: listed by CellChatDB v2; GABA-A signalling; non-protein signaling; PMID 34417930, 23038269
Slc6a8+Gad1: listed by CellChatDB v2; GABA-A signalling; non-protein signaling; PMID 34417930, 23038269
Slc6a8+Gad2: listed by CellChatDB v2; GABA-A signalling; non-protein signaling; PMID 34417930, 23038269